IMP biosynthesis via de novo pathway in Macrococcoides caseolyticum (strain JCSC5402) (Macrococcus caseolyticus)

Class: Purine metabolism

Sub-pathway: 5-amino-1-(5-phospho-D-ribosyl)imidazole from N(2)-formyl-N(1)-(5-phospho-D-ribosyl)glycinamide
Step 1 of 2: Phosphoribosylformylglycinamidine synthase subunit PurL, gene purL (MCCL_0692), UniProt B9EAY8, EC 6.3.5.3
  N(2)-formyl-N(1)-(5-phospho-beta-D-ribosyl)glycinamide + L-glutamine + ATP + H2O = 2-formamido-N(1)-(5-O-phospho-beta-D-ribosyl)acetamidine + L-glutamate + ADP + phosphate + H(+) [RHEA:17129]
  Location: Cytoplasm
  Evidence for the pathway: by sequence model
Step 2 of 2: Phosphoribosylformylglycinamidine cyclo-ligase, gene purM (MCCL_0694), UniProt B9EAZ0, EC 6.3.3.1
  2-formamido-N(1)-(5-O-phospho-beta-D-ribosyl)acetamidine + ATP = 5-amino-1-(5-phospho-beta-D-ribosyl)imidazole + ADP + phosphate + H(+) [RHEA:23032]
  Location: Cytoplasm
  Evidence for the pathway: by sequence model

Sub-pathway: 5-amino-1-(5-phospho-D-ribosyl)imidazole-4-carboxamide from 5-amino-1-(5-phospho-D-ribosyl)imidazole-4-carboxylate
Step 1 of 2: Phosphoribosylaminoimidazole-succinocarboxamide synthase, gene purC (MCCL_0689), UniProt B9EAY5, EC 6.3.2.6
  5-amino-1-(5-phospho-D-ribosyl)imidazole-4-carboxylate + L-aspartate + ATP = (2S)-2-[5-amino-1-(5-phospho-beta-D-ribosyl)imidazole-4-carboxamido]succinate + ADP + phosphate + 2 H(+) [RHEA:22628]
  Evidence for the pathway: by sequence model

Sub-pathway: 5-formamido-1-(5-phospho-D-ribosyl)imidazole-4-carboxamide from 5-amino-1-(5-phospho-D-ribosyl)imidazole-4-carboxamide (10-formyl THF route)
Step 1 of 1: Bifunctional purine biosynthesis protein PurH, gene purH (MCCL_0696), UniProt B9EAZ2, EC 2.1.2.3, 3.5.4.10
  (6R)-10-formyltetrahydrofolate + 5-amino-1-(5-phospho-beta-D-ribosyl)imidazole-4-carboxamide = 5-formamido-1-(5-phospho-D-ribosyl)imidazole-4-carboxamide + (6S)-5,6,7,8-tetrahydrofolate [RHEA:22192]
  IMP + H2O = 5-formamido-1-(5-phospho-D-ribosyl)imidazole-4-carboxamide [RHEA:18445]
  Evidence for the pathway: by sequence model

Sub-pathway: IMP from 5-formamido-1-(5-phospho-D-ribosyl)imidazole-4-carboxamide
Step 1 of 1: Bifunctional purine biosynthesis protein PurH, gene purH (MCCL_0696), UniProt B9EAZ2, EC 2.1.2.3, 3.5.4.10
  (6R)-10-formyltetrahydrofolate + 5-amino-1-(5-phospho-beta-D-ribosyl)imidazole-4-carboxamide = 5-formamido-1-(5-phospho-D-ribosyl)imidazole-4-carboxamide + (6S)-5,6,7,8-tetrahydrofolate [RHEA:22192]
  IMP + H2O = 5-formamido-1-(5-phospho-D-ribosyl)imidazole-4-carboxamide [RHEA:18445]
  Evidence for the pathway: by sequence model
